Levodopa
Callitrichinae sp., Comparative Toxicogenomics Database, MeSH D007980

Levodopa results in increased expression of mRNA:
- PDYN, PENK (PMID 11312565)

Interactions in context:
- OSU 6162 inhibits the reaction [Levodopa results in increased expression of PENK mRNA] (PMID 11312565)
